LIFR (Homo sapiens): relations recorded in PhosphoSitePlus

LIFR has its phosphorylation controlled by MAPK1 [PMID 7777512, 10858440, 18624908, 22306348, 25159151, 28122243 and 2 more]; MAPK3 [PMID 7777512, 10858440, 18624908, 22306348, 25159151, 28122243 and 2 more].